Candidate Homo sapiens genes, from OCR of the figure and alias matching: TGFB1, NT5E, TGFB3, CD8A, IL10, CD4, APC, TGFB2, CD8B, IDO1, ENTPD1

Caption: The kynurenine pathway enzyme IDO plays a central role in testicular immune privilege.Notes: IDO expression by Sertoli cells and by macrophages contributes to testicular immune privilege, resulting in tolerance to spermatozoa and to infectious agents. Tissue-resident macrophages express several immunosuppressive molecules, including IDO, arginase-1, IL-10, and TGF-β, which may further induce the production of Treg cells. The BTB plays an important role in the trafficking of immune cells and in the transport of drugs into the testes. The BTB is a physical barrier between the blood or lymph vessels and the lumen of the seminiferous tubules of the testis.Abbreviations: ATP, adenosine triphosphate; BTB, blood–testis barrier; IDO, indoleamine 2,3-dioxygenase; IL-10, interleukin-10; TGF-β, transforming growth factor beta; Treg, regulatory T cell.
Paper: The Kynurenine Pathway Is a Double-Edged Sword in Immune-Privileged Sites and in Cancer: Implications for Immunotherapy. Jean-Pierre Routy, et al. Int J Tryptophan Res. 2016;9:67-77. PMC5063567, F3
Pathway figure: Kynurenine pathway enzyme IDO plays a central role in testicular immune privilege.Notes: IDO expression by Sertoli cells and by macrophages contributes to testicular immune privilege, resulting in tolerance to spermatozoa and to infectious agents
